Nandrolone
Homo sapiens, Comparative Toxicogenomics Database, MeSH D009277

Nandrolone results in increased expression of mRNA:
- GREB1, PGR, TFF1 (PMID 35307500)
- RACK1 (PMID 28412309)

Nandrolone results in increased expression of protein:
- RACK1 (PMID 28412309)

Interactions in context:
- Nandrolone promotes the reaction [endotoxin, Escherichia coli results in increased expression of CD86 protein] (PMID 28412309)
- Nandrolone promotes the reaction [endotoxin, Escherichia coli results in increased expression of CXCL8 protein] (PMID 28412309)
- Nandrolone inhibits the reaction [CYP19A1 protein affects the metabolism of Androstenedione] (PMID 12628686)
- Nandrolone binds to and results in increased activity of ESR1 protein (PMID 29162470)
- Flutamide inhibits the reaction [Nandrolone results in increased expression of RACK1 mRNA] (PMID 28412309)
- Nandrolone inhibits the reaction [SLC22A2 protein results in increased uptake of 4-(4-dimethylaminostyryl)-1-methylpyridinium] (PMID 21599003)
- Nandrolone promotes the reaction [endotoxin, Escherichia coli results in increased expression of TNF protein] (PMID 28412309)

Effects on cell and tissue processes:
- Fulvestrant inhibits the reaction [Nandrolone results in increased cell population proliferation], in MCF-7 Cells (PMID 24213142)
- Nandrolone results in decreased cell population proliferation, in Foreskin, Cells, Cultured (PMID 507931)
- Nandrolone results in increased cell population proliferation, in MCF-7 Cells (PMID 24213142)
- Nandrolone results in increased positive regulation of cell population proliferation, in Monocytes, Cell Line, Tumor (PMID 28412309)
- Nandrolone results in increased positive regulation of cell population proliferation, in MCF-7 Cells (PMID 35307500)
- Nandrolone results in increased positive regulation of mitotic cell cycle, in MCF-7 Cells (PMID 35307500)
- [Aroclors results in increased xenobiotic metabolic process] promotes the reaction [Nandrolone binds to and results in increased activity of ESR1 protein], in Bone and Bones, Cell Line, Tumor (PMID 29162470)
